4-Hydroxyclonidine (Homo sapiens): relations recorded in Comparative Toxicogenomics Database

4-Hydroxyclonidine is produced from Clonidine.